Different involvement of PDGFRA and PDGFRB in SSc pathogenesis
Involvement of PDGF in Fibrosis and Scleroderma: Recent Insights from Animal Models and Potential Therapeutic Opportunities. Tomoaki Iwayama, et al. Curr Rheumatol Rep. ;15(2):304-304. PMC5570472, F1

Different involvement of PDGFRα and PDGFRβ in SSc pathogenesis. Injury and inflammation initiate secretion of PDGF isoforms that bind and activate their cognate PDGFRs. Some autoantibodies might also induce PDGFR signaling in SSc. Genetic mouse models of hyperresponsive PDGFR signaling reveal distinct consequences for each receptor. This leads to the prediction that the PDGFRα signaling pathway predominates in SSc fibrosis; PDGFRβ signaling, which is not sufficient to promote fibrosis, is likely to promote other hallmarks of SSc
